Text mining of the figure suggests these Homo sapiens genes: SLC12A3, ANGPT2, VPS51, AGTR1, ATM, SLC33A1, PGR-AS1, CXCR1, TRPC6

Caption: Relation between N-type calcium channel and oxidative stress. N-type calcium channel mediated production of NE and Ang II will cause oxidative stress on renal cells. In addition, N-type calcium channel may also involve in intracellular oxidative signaling pathway by inducing calcium influx and subsequent activation of calcineurin (Fig. 3). NE: Norepinephrine; Ang II: angiotensin II; AT1: angiotensin II type 1 receptor; N-CC: N-type calcium channel; CaN: calcineurin; TRPC6: transient receptor potential channel 6.; OS: oxidative stress
Paper: N-type calcium channel and renal injury. Lei Bai, et al. Int Urol Nephrol. 2022;54(11):2871-2879. PMC9534814, F3
Pathway figure: N-type calcium channel and renal injury
